A compound

Properties
  Formula: C16H20O6P2S3
  Exact mass: 465.9897
  Mol weight: 466.48

Classification
  Pesticides > Pesticides > Insecticides > Organophosphorus insecticides

Name of this compound: Temefos
KEGG compound C18809
Also called: Temephos

Comment
  Same as: D06062

Cross-references
  CAS: 3383-96-8
  PubChem: 124489483
  ChEBI: 38954
